Wnt/FZD4 signaling pathways through the interaction of miR-204 with FZD4-miR-SNP (rs713065) variant in NSCLC cells
A miR-SNP biomarker linked to an increased lung cancer survival by miRNA-mediated down-regulation of FZD4 expression and Wnt signaling. Jing Lin, et al. Sci Rep. 2017;7:9029. PMC5567228, F6

Modulation of Wnt/FZD4 signaling pathways through the interaction of miR-204 with FZD4-miR-SNP (rs713065) variant in NSCLC cells. (A) The top-scored network in Cell Cycle, Gene Expression, and Cellular Function and (B) canonical Wnt/β-Catenin signaling pathway associated with FZD4-miR-SNP (rs713065) and Wnt5A activities in H1299 cells were representatively displayed. H1299 cells were transfected with either FZD4-SNP-3′UTR or FZD4-WT-3′UTR. After incubation for 48 h, the total RNAs were isolated and absolute gene expression profiles were determined by nCounter, with differentially expressed pathways identified through Ingenuity® Pathway Analysis. (C) Modulation of top-scored cellular network and (D) Wnt/β-Catenin canonical pathways through the miR-204 targeted FZD4 expression in 3′UTR containing FZD4-miR-SNP. Key molecules identified through NanoString and IPA analysis (red if is up-regulated in H1299 cells co-transfected with FZD4-SNP/Wnt-5a compared to FZD4-WT/Wnt-5a in the presence or absence of the ectopic expression of miR-204, green if is down-regulated). The intensity of the color indicates expression level or degree of regulation. The top-scored networks and signaling pathways and their associated molecules and cellular functions were summarized in details in Supplementary Tables –)

Candidate Homo sapiens genes, from OCR of the figure and alias matching: TGFB2, NRP1, F11R, RAC1, FN1, TGFB1, MYC, DAB2, IL6, DVL2, LRP6, CCND1, APC, FRZB, CALM1, HPRT1, ETS2, WIF1, SRC, TAB1, CTNNB1, MDM2, NLK, CD44, TCF4, CD4, DKK1, SFRP1
